Pathway: 1-deoxy-D-xylulose 5-phosphate biosynthesis
Organism: Vibrio cholerae serotype O1 (strain ATCC 39541 / Classical Ogawa 395 / O395)

Class: Metabolic intermediate biosynthesis

Sub-pathway: 1-deoxy-D-xylulose 5-phosphate from D-glyceraldehyde 3-phosphate and pyruvate
Step 1 of 1: 1-deoxy-D-xylulose-5-phosphate synthase, gene dxs (VC0395_A0412), UniProt A5F331, EC 2.2.1.7
  D-glyceraldehyde 3-phosphate + pyruvate + H(+) = 1-deoxy-D-xylulose 5-phosphate + CO2 [RHEA:12605]
  Cofactors: Mg(2+), thiamine diphosphate
  Evidence for the pathway: by sequence model
